calphostin C
organism not stated, Comparative Toxicogenomics Database, MeSH C058819

Calphostin C results in decreased susceptibility to protein:
- TNF (PMID 10072259)

Interactions in context:
- calphostin C inhibits the reaction [TNF protein results in increased expression of SOD2 mRNA] (PMID 10669635)

Effects on cell and tissue processes:
- calphostin C inhibits the reaction [Deoxycholic Acid results in increased apoptotic process], in Cell Line, Tumor (PMID 9770722)
